# GSK-1004723 H1-Antihistamine Blood Vessel Constriction Action Pathway (SMP0175047)

Organism: Homo sapiens
Category: Metabolite Pathway / Drug Action

## Summary
GSK-1004723 is an H1-antihistamine. H1-antihistamines interfere with the agonist action of histamine at the H1 receptor and are administered to attenuate inflammatory process in order to treat conditions such as allergic rhinitis, allergic conjunctivitis, and urticaria. H1-antihistamines act on H1 receptors in T-cells to inhibit the immune response, in blood vessels to constrict dilated blood vessels, and in smooth muscles of lungs and intestines to relax those muscles. Allergies causes blood vessel dilation which causes swelling (edema) and fluid leakage. GSK-1004723 inhibits the H1 histamine receptor on blood vessel endothelial cells. This normally activates the Gq signalling cascade which activates phospholipase C which catalyzes the production of Inositol 1,4,5-trisphosphate (IP3) and Diacylglycerol (DAG). Because of the inhibition, IP3 doesn't activate the release of calcium from the sarcoplasmic reticulum, and DAG doesn't activate the release of calcium into the cytosol of the endothelial cell. This causes a low concentration of calcium in the cytosol, and it, therefore, cannot bind to calmodulin. Calcium bound calmodulin is required for the activation of the calmodulin-binding domain of nitric oxide synthase. The inhibition of nitric oxide synthesis prevents the activation of myosin light chain phosphatase. This causes an accumulation of myosin light chain-phosphate which causes the muscle to contract and the blood vessel to constrict, decreasing the swelling and fluid leakage from the blood vessels caused by allergens.

## Proteins
Protein kinase C alpha type (PRKCA, P17252); Histamine H1 receptor (HRH1, P35367); Nitric oxide synthase, endothelial (NOS3, P29474); Voltage-dependent P/Q-type calcium channel subunit alpha-1A (CACNA1A, O00555); Voltage-dependent L-type calcium channel subunit beta-1 (CACNB1, Q02641); Voltage-dependent calcium channel subunit alpha-2/delta-2 (CACNA2D2, Q9NY47); Inositol 1,4,5-trisphosphate receptor type 1 (ITPR1, Q14643); Myosin light chain 3 (MYL3, P08590); Calmodulin-1 (CALM1, P0DP23); Myosin light chain kinase, smooth muscle (MYLK, Q15746); Phospholipase; Calmodulin

## Genes in the diagram
GNAQ, PLCB1, PPP1CB

## Compounds and other labels in the diagram
Activation; Calcium; Citrulline; diacylglycerol; FAD; Flavin Mononucleotide; Histamine; Hydrogen Ion; Inhibition; Inositol 1,4,5-trisphosphate; L-Arginine; Magnesium; Manganese; NADP; NADPH; Nitric oxide; Oxygen; Phosphatidylinositol 4,5-bisphosphate; Protein; Tetrahydrobiopterin; Water

## References
PMID 22035879, PMID 7913608, PMID 2174351, PMID 11752352, PMID 2890562, PMID 6701456, PMID 1678430, PMID 4074605, PMID 6449094, PMID 6385987, PMID 7925473, PMID 12508121, PMID 3417683, PMID 3357795, PMID 2789520, PMID 11118617, PMID 10760467